One subsystem of iAT_PLT_636, a genome-scale metabolic model of Homo sapiens: 6 reactions and 9 genes.

1. Glycerol 3 phosphate dehydrogenase  NAD, EC 1.1.1.8, 1.1.1.94
   Dihydroxyacetone phosphate + H+ + Nicotinamide adenine dinucleotide - reduced <-> Glycerol 3-phosphate + Nicotinamide adenine dinucleotide  (cytosol)
   Genes: GPD1
   Rhea 11092, 11093; KEGG R00842; MetaNetX MNXR99876

2. Glycerophosphodiester phosphodiesterase (Glycerophosphocholine), EC 3.1.4.46, 3.1.4.2
   Sn-Glycero-3-phosphocholine + H2O -> Choline + Glycerol 3-phosphate + H+  (cytosol)
   Rhea 16061, 16063; KEGG R01030; MetaNetX MNXR100410

3. Glycerol kinase, EC 2.7.1.30
   ATP + Glycerol -> ADP + Glycerol 3-phosphate + H+  (cytosol)
   Genes: GK2 or GK
   Rhea 21644, 21645; KEGG R00847; MetaNetX MNXR100348

4. Choline phosphate cytididyltransferase, EC 2.7.7.15
   Choline phosphate + CTP + H+ -> CDPcholine + Diphosphate  (cytosol)
   Genes: PCYT1A or PCYT1B
   Rhea 18999, 18997; KEGG R01890; MetaNetX MNXR96686

5. Alkyl glycerol phosphocholine acetyl transferase
   Acetyl-CoA + 1-alkyl 2-lysoglycerol 3-phosphocholine -> Coenzyme A + 1-alkyl 2-acteylglycerol 3-phosphocholine (homo sapiens)  (cytosol)
   Rhea 18464, 18461; MetaNetX MNXR102325

6. Platelet-activating factor acetylhydrolase
   H2O + 1-alkyl 2-acteylglycerol 3-phosphocholine (homo sapiens) -> Acetate + 1-alkyl 2-lysoglycerol 3-phosphocholine + H+  (cytosol)
   Genes: (PAFAH1B2 and PAFAH1B3) or (PAFAH1B2 and PAFAH1B3 and PAFAH1B1) or PAFAH2
   Rhea 17779, 17780; MetaNetX MNXR102323

Genes: PAFAH1B2, PAFAH1B3, PAFAH1B1, PAFAH2, GPD1, GK2, GK, PCYT1A, PCYT1B

Subsystem: Glycerophospholipid Metabolism